Heterotrimeric GPCR signaling pathway (through_G alpha s_ACs_PKA_BRaf_and_ERKcascade)(canonical) ( GPCR signaling (G alpha s, PKA and ERK) ) (part 12 of 13)
Source: INOH, through Pathway Commons. Organism: Homo sapiens.
The pairs below are inferred automatically from reactions and complexes. Any citations are for those, not for the pair itself. Where INOH names a whole class, such as kinases, every member is listed, tested or not.

Relations between its molecules:
- Found in complexes with one another: FGF1, GRM5 [PMID 14734786].
- Found in complexes with one another: FGF10, GRM5 [PMID 14734786].
- Found in complexes with one another: FGF11, GRM5 [PMID 14734786].
- Found in complexes with one another: FGF13, GRM5 [PMID 14734786].
- Found in complexes with one another: FGF14, GRM5 [PMID 14734786].
- Found in complexes with one another: FGF16, GRM5 [PMID 14734786].
- Found in complexes with one another: FGF17, GRM5 [PMID 14734786].
- Found in complexes with one another: FGF18, GRM5 [PMID 14734786].
- Found in complexes with one another: FGF19, GRM5 [PMID 14734786].
- Found in complexes with one another: FGF2, GRM5 [PMID 14734786].
- Found in complexes with one another: FGF20, GRM5 [PMID 14734786].
- Found in complexes with one another: FGF21, GRM5 [PMID 14734786].
- Found in complexes with one another: FGF22, GRM5 [PMID 14734786].
- Found in complexes with one another: FGF23, GRM5 [PMID 14734786].
- Found in complexes with one another: FGF3, GRM5 [PMID 14734786].
- Found in complexes with one another: FGF4, GRM5 [PMID 14734786].
- Found in complexes with one another: FGF5, GRM5 [PMID 14734786].
- Found in complexes with one another: FGF6, GRM5 [PMID 14734786].
- Found in complexes with one another: FGF7, GRM5 [PMID 14734786].
- Found in complexes with one another: FGF8, GRM5 [PMID 14734786].
- Found in complexes with one another: FGF9, GRM5 [PMID 14734786].
- Found in complexes with one another: FSHB, GRM5 [PMID 14734786].
- Found in complexes with one another: GAL, GRM5 [PMID 14734786].
- Found in complexes with one another: GAST, GRM5 [PMID 14734786].
- Found in complexes with one another: GCG, GRM5 [PMID 14734786].
- Found in complexes with one another: GDF10, GRM5 [PMID 14734786].
- Found in complexes with one another: GDF11, GRM5 [PMID 14734786].
- Found in complexes with one another: GDF2, GRM5 [PMID 14734786].
- Found in complexes with one another: GDF3, GRM5 [PMID 14734786].
- Found in complexes with one another: GDF5, GRM5 [PMID 14734786].
- Found in complexes with one another: GDF6, GRM5 [PMID 14734786].
- Found in complexes with one another: GDF7, GRM5 [PMID 14734786].
- Found in complexes with one another: GDF9, GRM5 [PMID 14734786].
- Found in complexes with one another: GDNF, GRM5 [PMID 14734786].
- Found in complexes with one another: GH1, GRM5 [PMID 14734786].
- Found in complexes with one another: GHRH, GRM5 [PMID 14734786].
- Found in complexes with one another: GIP, GRM5 [PMID 14734786].
- Found in complexes with one another: GNRH1, GRM5 [PMID 14734786].
- Found in complexes with one another: GRM5, GRP [PMID 14734786].
- Found in complexes with one another: GRM5, HBEGF [PMID 14734786].
- Found in complexes with one another: GRM5, HGF [PMID 14734786].
- Found in complexes with one another: GRM5, IFNA1 [PMID 14734786].
- Found in complexes with one another: GRM5, IFNA10 [PMID 14734786].
- Found in complexes with one another: GRM5, IFNA13 [PMID 14734786].
- Found in complexes with one another: GRM5, IFNA14 [PMID 14734786].
- Found in complexes with one another: GRM5, IFNA16 [PMID 14734786].
- Found in complexes with one another: GRM5, IFNA17 [PMID 14734786].
- Found in complexes with one another: GRM5, IFNA2 [PMID 14734786].
- Found in complexes with one another: GRM5, IFNA21 [PMID 14734786].
- Found in complexes with one another: GRM5, IFNA4 [PMID 14734786].
- Found in complexes with one another: GRM5, IFNA5 [PMID 14734786].
- Found in complexes with one another: GRM5, IFNA6 [PMID 14734786].
- Found in complexes with one another: GRM5, IFNA7 [PMID 14734786].
- Found in complexes with one another: GRM5, IFNA8 [PMID 14734786].
- Found in complexes with one another: GRM5, IFNB1 [PMID 14734786].
- Found in complexes with one another: GRM5, IFNG [PMID 14734786].
- Found in complexes with one another: GRM5, IFNW1 [PMID 14734786].
- Found in complexes with one another: GRM5, IGF1 [PMID 14734786].
- Found in complexes with one another: GRM5, IGF2 [PMID 14734786].
- Found in complexes with one another: GRM5, IHH [PMID 14734786].
- Found in complexes with one another: GRM5, IL10 [PMID 14734786].
- Found in complexes with one another: GRM5, IL11 [PMID 14734786].
- Found in complexes with one another: GRM5, IL12A [PMID 14734786].
- Found in complexes with one another: GRM5, IL12B [PMID 14734786].
- Found in complexes with one another: GRM5, IL13 [PMID 14734786].
- Found in complexes with one another: GRM5, IL15 [PMID 14734786].
- Found in complexes with one another: GRM5, IL16 [PMID 14734786].
- Found in complexes with one another: GRM5, IL17A [PMID 14734786].
- Found in complexes with one another: GRM5, IL18 [PMID 14734786].
- Found in complexes with one another: GRM5, IL1A [PMID 14734786].
- Found in complexes with one another: GRM5, IL1B [PMID 14734786].
- Found in complexes with one another: GRM5, IL3 [PMID 14734786].
- Found in complexes with one another: GRM5, IL4 [PMID 14734786].
- Found in complexes with one another: GRM5, IL5 [PMID 14734786].
- Found in complexes with one another: GRM5, IL6 [PMID 14734786].
- Found in complexes with one another: GRM5, IL7 [PMID 14734786].
- Found in complexes with one another: GRM5, IL9 [PMID 14734786].
- Found in complexes with one another: GRM5, INHA [PMID 14734786].
- Found in complexes with one another: GRM5, INHBA [PMID 14734786].
- Found in complexes with one another: GRM5, INHBB [PMID 14734786].
- Found in complexes with one another: GRM5, INHBC [PMID 14734786].
- Found in complexes with one another: GRM5, INHBE [PMID 14734786].
- Found in complexes with one another: GRM5, INS [PMID 14734786].
- Found in complexes with one another: GRM5, JAG1 [PMID 14734786].
- Found in complexes with one another: GRM5, JAG2 [PMID 14734786].
- Found in complexes with one another: GRM5, KITLG [PMID 14734786].
- Found in complexes with one another: GRM5, KNG1 [PMID 14734786].
- Found in complexes with one another: GRM5, LEP [PMID 14734786].
- Found in complexes with one another: GRM5, LHB [PMID 14734786].
- Found in complexes with one another: GRM5, LIF [PMID 14734786].
- Found in complexes with one another: GRM5, LTA [PMID 14734786].
- Found in complexes with one another: GRM5, MLN [PMID 14734786].
- Found in complexes with one another: GRM5, MSTN [PMID 14734786].
- Found in complexes with one another: GRM5, NDP [PMID 14734786].
- Found in complexes with one another: GRM5, NGF [PMID 14734786].
- Found in complexes with one another: GRM5, NODAL [PMID 14734786].
- Found in complexes with one another: GRM5, NPPA [PMID 14734786].
- Found in complexes with one another: GRM5, NPY [PMID 14734786].
- Found in complexes with one another: GRM5, NRG1 [PMID 14734786].
- Found in complexes with one another: GRM5, NRG2 [PMID 14734786].
- Found in complexes with one another: GRM5, NRG3 [PMID 14734786].
- Found in complexes with one another: GRM5, NRG4 [PMID 14734786].
- Found in complexes with one another: GRM5, NTF3 [PMID 14734786].
- Found in complexes with one another: GRM5, NTF4 [PMID 14734786].
- Found in complexes with one another: GRM5, OXT [PMID 14734786].
- Found in complexes with one another: GRM5, PDGFA [PMID 14734786].
- Found in complexes with one another: GRM5, PDGFB [PMID 14734786].
- Found in complexes with one another: GRM5, POMC [PMID 14734786].
- Found in complexes with one another: GRM5, PPY [PMID 14734786].
- Found in complexes with one another: GRM5, PRL [PMID 14734786].
- Found in complexes with one another: GRM5, PRLH [PMID 14734786].
- Found in complexes with one another: GRM5, PYY [PMID 14734786].
- Found in complexes with one another: GRM5, SCT [PMID 14734786].
- Found in complexes with one another: GRM5, SHH [PMID 14734786].
- Found in complexes with one another: GRM5, SST [PMID 14734786].
- Found in complexes with one another: GRM5, TAC1 [PMID 14734786].
- Found in complexes with one another: GRM5, TAC3 [PMID 14734786].
- Found in complexes with one another: GRM5, TGFA [PMID 14734786].
- Found in complexes with one another: GRM5, TGFB1 [PMID 14734786].
- Found in complexes with one another: GRM5, TGFB2 [PMID 14734786].
- Found in complexes with one another: GRM5, TGFB3 [PMID 14734786].
- Found in complexes with one another: GRM5, THPO [PMID 14734786].
- Found in complexes with one another: GRM5, TNF [PMID 14734786].
- Found in complexes with one another: GRM5, TNFSF10 [PMID 14734786].
- Found in complexes with one another: GRM5, TRH [PMID 14734786].
- Found in complexes with one another: GRM5, TSHB [PMID 14734786].
- Found in complexes with one another: GRM5, TXLNA [PMID 14734786].
- Found in complexes with one another: GRM5, VEGFA [PMID 14734786].
- Found in complexes with one another: GRM5, VEGFB [PMID 14734786].
- Found in complexes with one another: GRM5, VEGFC [PMID 14734786].
- Found in complexes with one another: GRM5, VEGFD [PMID 14734786].
- Found in complexes with one another: GRM5, VIP [PMID 14734786].
- Found in complexes with one another: GRM5, WNT1 [PMID 14734786].
- Found in complexes with one another: GRM5, WNT10A [PMID 14734786].
- Found in complexes with one another: GRM5, WNT10B [PMID 14734786].
- Found in complexes with one another: GRM5, WNT11 [PMID 14734786].
- Found in complexes with one another: GRM5, WNT16 [PMID 14734786].
- Found in complexes with one another: GRM5, WNT2 [PMID 14734786].
- Found in complexes with one another: GRM5, WNT2B [PMID 14734786].
- Found in complexes with one another: GRM5, WNT3 [PMID 14734786].
- Found in complexes with one another: GRM5, WNT3A [PMID 14734786].
- Found in complexes with one another: GRM5, WNT4 [PMID 14734786].
- Found in complexes with one another: GRM5, WNT5A [PMID 14734786].
- Found in complexes with one another: GRM5, WNT5B [PMID 14734786].
- Found in complexes with one another: GRM5, WNT6 [PMID 14734786].
- Found in complexes with one another: GRM5, WNT7A [PMID 14734786].
- Found in complexes with one another: GRM5, WNT7B [PMID 14734786].
- Found in complexes with one another: GRM5, WNT8A [PMID 14734786].
- Found in complexes with one another: GRM5, WNT8B [PMID 14734786].
- Found in complexes with one another: GRM5, WNT9A [PMID 14734786].
- Found in complexes with one another: GRM5, WNT9B [PMID 14734786].
- Found in complexes with one another: GNAS, GNB3, GNGT2, GRM6 [PMID 14734786].
- Found in complexes with one another: GNB5, GRM6 [PMID 14734786].
- Found in complexes with one another: AGT, GRM6 [PMID 14734786].
- Found in complexes with one another: AREG, GRM6 [PMID 14734786].
- Found in complexes with one another: AVP, GRM6 [PMID 14734786].
- Found in complexes with one another: BDNF, GRM6 [PMID 14734786].
- Found in complexes with one another: BMP10, GRM6 [PMID 14734786].
- Found in complexes with one another: BMP15, GRM6 [PMID 14734786].
- Found in complexes with one another: BMP2, GRM6 [PMID 14734786].
- Found in complexes with one another: BMP3, GRM6 [PMID 14734786].
- Found in complexes with one another: BMP4, GRM6 [PMID 14734786].
- Found in complexes with one another: BMP5, GRM6 [PMID 14734786].
- Found in complexes with one another: BMP6, GRM6 [PMID 14734786].
- Found in complexes with one another: BMP7, GRM6 [PMID 14734786].
- Found in complexes with one another: BMP8B, GRM6 [PMID 14734786].
- Found in complexes with one another: BTC, GRM6 [PMID 14734786].
- Found in complexes with one another: CALCA, GRM6 [PMID 14734786].
- Found in complexes with one another: CALCB, GRM6 [PMID 14734786].
- Found in complexes with one another: CCK, GRM6 [PMID 14734786].
- Found in complexes with one another: CD40LG, GRM6 [PMID 14734786].
- Found in complexes with one another: CD80, GRM6 [PMID 14734786].
- Found in complexes with one another: CD86, GRM6 [PMID 14734786].
- Found in complexes with one another: CGA, GRM6 [PMID 14734786].
- Found in complexes with one another: CRH, GRM6 [PMID 14734786].
- Found in complexes with one another: CSF2, GRM6 [PMID 14734786].
- Found in complexes with one another: CSF3, GRM6 [PMID 14734786].
- Found in complexes with one another: CXCL8, GRM6 [PMID 14734786].
- Found in complexes with one another: DBI, GRM6 [PMID 14734786].
- Found in complexes with one another: DHH, GRM6 [PMID 14734786].
- Found in complexes with one another: DLL1, GRM6 [PMID 14734786].
- Found in complexes with one another: DLL3, GRM6 [PMID 14734786].
- Found in complexes with one another: DLL4, GRM6 [PMID 14734786].
- Found in complexes with one another: EDN1, GRM6 [PMID 14734786].
- Found in complexes with one another: EDN2, GRM6 [PMID 14734786].
- Found in complexes with one another: EDN3, GRM6 [PMID 14734786].
- Found in complexes with one another: EGF, GRM6 [PMID 14734786].
- Found in complexes with one another: EPO, GRM6 [PMID 14734786].
- Found in complexes with one another: EREG, GRM6 [PMID 14734786].
- Found in complexes with one another: FASLG, GRM6 [PMID 14734786].
- Found in complexes with one another: FGF1, GRM6 [PMID 14734786].
- Found in complexes with one another: FGF10, GRM6 [PMID 14734786].
- Found in complexes with one another: FGF11, GRM6 [PMID 14734786].
- Found in complexes with one another: FGF13, GRM6 [PMID 14734786].
- Found in complexes with one another: FGF14, GRM6 [PMID 14734786].
- Found in complexes with one another: FGF16, GRM6 [PMID 14734786].
- Found in complexes with one another: FGF17, GRM6 [PMID 14734786].
- Found in complexes with one another: FGF18, GRM6 [PMID 14734786].
- Found in complexes with one another: FGF19, GRM6 [PMID 14734786].
- Found in complexes with one another: FGF2, GRM6 [PMID 14734786].
- Found in complexes with one another: FGF20, GRM6 [PMID 14734786].
- Found in complexes with one another: FGF21, GRM6 [PMID 14734786].
- Found in complexes with one another: FGF22, GRM6 [PMID 14734786].
- Found in complexes with one another: FGF23, GRM6 [PMID 14734786].
- Found in complexes with one another: FGF3, GRM6 [PMID 14734786].
- Found in complexes with one another: FGF4, GRM6 [PMID 14734786].
- Found in complexes with one another: FGF5, GRM6 [PMID 14734786].
- Found in complexes with one another: FGF6, GRM6 [PMID 14734786].
- Found in complexes with one another: FGF7, GRM6 [PMID 14734786].
- Found in complexes with one another: FGF8, GRM6 [PMID 14734786].
- Found in complexes with one another: FGF9, GRM6 [PMID 14734786].
- Found in complexes with one another: FSHB, GRM6 [PMID 14734786].
- Found in complexes with one another: GAL, GRM6 [PMID 14734786].
- Found in complexes with one another: GAST, GRM6 [PMID 14734786].
- Found in complexes with one another: GCG, GRM6 [PMID 14734786].
- Found in complexes with one another: GDF10, GRM6 [PMID 14734786].
- Found in complexes with one another: GDF11, GRM6 [PMID 14734786].
- Found in complexes with one another: GDF2, GRM6 [PMID 14734786].
- Found in complexes with one another: GDF3, GRM6 [PMID 14734786].
- Found in complexes with one another: GDF5, GRM6 [PMID 14734786].
- Found in complexes with one another: GDF6, GRM6 [PMID 14734786].
- Found in complexes with one another: GDF7, GRM6 [PMID 14734786].
- Found in complexes with one another: GDF9, GRM6 [PMID 14734786].
- Found in complexes with one another: GDNF, GRM6 [PMID 14734786].
- Found in complexes with one another: GH1, GRM6 [PMID 14734786].
- Found in complexes with one another: GHRH, GRM6 [PMID 14734786].
- Found in complexes with one another: GIP, GRM6 [PMID 14734786].
- Found in complexes with one another: GNRH1, GRM6 [PMID 14734786].
- Found in complexes with one another: GRM6, GRP [PMID 14734786].
- Found in complexes with one another: GRM6, HBEGF [PMID 14734786].
- Found in complexes with one another: GRM6, HGF [PMID 14734786].
- Found in complexes with one another: GRM6, IFNA1 [PMID 14734786].
- Found in complexes with one another: GRM6, IFNA10 [PMID 14734786].
- Found in complexes with one another: GRM6, IFNA13 [PMID 14734786].
- Found in complexes with one another: GRM6, IFNA14 [PMID 14734786].
- Found in complexes with one another: GRM6, IFNA16 [PMID 14734786].
- Found in complexes with one another: GRM6, IFNA17 [PMID 14734786].
- Found in complexes with one another: GRM6, IFNA2 [PMID 14734786].
- Found in complexes with one another: GRM6, IFNA21 [PMID 14734786].
- Found in complexes with one another: GRM6, IFNA4 [PMID 14734786].
- Found in complexes with one another: GRM6, IFNA5 [PMID 14734786].
- Found in complexes with one another: GRM6, IFNA6 [PMID 14734786].
- Found in complexes with one another: GRM6, IFNA7 [PMID 14734786].
- Found in complexes with one another: GRM6, IFNA8 [PMID 14734786].
- Found in complexes with one another: GRM6, IFNB1 [PMID 14734786].
- Found in complexes with one another: GRM6, IFNG [PMID 14734786].
- Found in complexes with one another: GRM6, IFNW1 [PMID 14734786].
- Found in complexes with one another: GRM6, IGF1 [PMID 14734786].
- Found in complexes with one another: GRM6, IGF2 [PMID 14734786].
- Found in complexes with one another: GRM6, IHH [PMID 14734786].
- Found in complexes with one another: GRM6, IL10 [PMID 14734786].
- Found in complexes with one another: GRM6, IL11 [PMID 14734786].
- Found in complexes with one another: GRM6, IL12A [PMID 14734786].
- Found in complexes with one another: GRM6, IL12B [PMID 14734786].
- Found in complexes with one another: GRM6, IL13 [PMID 14734786].
- Found in complexes with one another: GRM6, IL15 [PMID 14734786].
- Found in complexes with one another: GRM6, IL16 [PMID 14734786].
- Found in complexes with one another: GRM6, IL17A [PMID 14734786].
- Found in complexes with one another: GRM6, IL18 [PMID 14734786].
- Found in complexes with one another: GRM6, IL1A [PMID 14734786].
- Found in complexes with one another: GRM6, IL1B [PMID 14734786].
- Found in complexes with one another: GRM6, IL3 [PMID 14734786].
- Found in complexes with one another: GRM6, IL4 [PMID 14734786].
- Found in complexes with one another: GRM6, IL5 [PMID 14734786].
- Found in complexes with one another: GRM6, IL6 [PMID 14734786].
- Found in complexes with one another: GRM6, IL7 [PMID 14734786].
- Found in complexes with one another: GRM6, IL9 [PMID 14734786].
- Found in complexes with one another: GRM6, INHA [PMID 14734786].
- Found in complexes with one another: GRM6, INHBA [PMID 14734786].
- Found in complexes with one another: GRM6, INHBB [PMID 14734786].
- Found in complexes with one another: GRM6, INHBC [PMID 14734786].
- Found in complexes with one another: GRM6, INHBE [PMID 14734786].
- Found in complexes with one another: GRM6, INS [PMID 14734786].
- Found in complexes with one another: GRM6, JAG1 [PMID 14734786].
- Found in complexes with one another: GRM6, JAG2 [PMID 14734786].
- Found in complexes with one another: GRM6, KITLG [PMID 14734786].
- Found in complexes with one another: GRM6, KNG1 [PMID 14734786].
- Found in complexes with one another: GRM6, LEP [PMID 14734786].
- Found in complexes with one another: GRM6, LHB [PMID 14734786].
- Found in complexes with one another: GRM6, LIF [PMID 14734786].
- Found in complexes with one another: GRM6, LTA [PMID 14734786].
- Found in complexes with one another: GRM6, MLN [PMID 14734786].
- Found in complexes with one another: GRM6, MSTN [PMID 14734786].
- Found in complexes with one another: GRM6, NDP [PMID 14734786].
- Found in complexes with one another: GRM6, NGF [PMID 14734786].
- Found in complexes with one another: GRM6, NODAL [PMID 14734786].
- Found in complexes with one another: GRM6, NPPA [PMID 14734786].
- Found in complexes with one another: GRM6, NPY [PMID 14734786].
- Found in complexes with one another: GRM6, NRG1 [PMID 14734786].
- Found in complexes with one another: GRM6, NRG2 [PMID 14734786].
- Found in complexes with one another: GRM6, NRG3 [PMID 14734786].
- Found in complexes with one another: GRM6, NRG4 [PMID 14734786].
- Found in complexes with one another: GRM6, NTF3 [PMID 14734786].
- Found in complexes with one another: GRM6, NTF4 [PMID 14734786].
- Found in complexes with one another: GRM6, OXT [PMID 14734786].
- Found in complexes with one another: GRM6, PDGFA [PMID 14734786].
- Found in complexes with one another: GRM6, PDGFB [PMID 14734786].
- Found in complexes with one another: GRM6, POMC [PMID 14734786].
- Found in complexes with one another: GRM6, PPY [PMID 14734786].
- Found in complexes with one another: GRM6, PRL [PMID 14734786].
- Found in complexes with one another: GRM6, PRLH [PMID 14734786].
- Found in complexes with one another: GRM6, PYY [PMID 14734786].
- Found in complexes with one another: GRM6, SCT [PMID 14734786].
- Found in complexes with one another: GRM6, SHH [PMID 14734786].
- Found in complexes with one another: GRM6, SST [PMID 14734786].
- Found in complexes with one another: GRM6, TAC1 [PMID 14734786].
- Found in complexes with one another: GRM6, TAC3 [PMID 14734786].
- Found in complexes with one another: GRM6, TGFA [PMID 14734786].
- Found in complexes with one another: GRM6, TGFB1 [PMID 14734786].
- Found in complexes with one another: GRM6, TGFB2 [PMID 14734786].
- Found in complexes with one another: GRM6, TGFB3 [PMID 14734786].
- Found in complexes with one another: GRM6, THPO [PMID 14734786].
- Found in complexes with one another: GRM6, TNF [PMID 14734786].
- Found in complexes with one another: GRM6, TNFSF10 [PMID 14734786].
- Found in complexes with one another: GRM6, TRH [PMID 14734786].
- Found in complexes with one another: GRM6, TSHB [PMID 14734786].
- Found in complexes with one another: GRM6, TXLNA [PMID 14734786].
- Found in complexes with one another: GRM6, VEGFA [PMID 14734786].
- Found in complexes with one another: GRM6, VEGFB [PMID 14734786].
- Found in complexes with one another: GRM6, VEGFC [PMID 14734786].
- Found in complexes with one another: GRM6, VEGFD [PMID 14734786].
- Found in complexes with one another: GRM6, VIP [PMID 14734786].
- Found in complexes with one another: GRM6, WNT1 [PMID 14734786].
- Found in complexes with one another: GRM6, WNT10A [PMID 14734786].
- Found in complexes with one another: GRM6, WNT10B [PMID 14734786].
- Found in complexes with one another: GRM6, WNT11 [PMID 14734786].
- Found in complexes with one another: GRM6, WNT16 [PMID 14734786].
- Found in complexes with one another: GRM6, WNT2 [PMID 14734786].
- Found in complexes with one another: GRM6, WNT2B [PMID 14734786].
- Found in complexes with one another: GRM6, WNT3 [PMID 14734786].
- Found in complexes with one another: GRM6, WNT3A [PMID 14734786].
- Found in complexes with one another: GRM6, WNT4 [PMID 14734786].
- Found in complexes with one another: GRM6, WNT5A [PMID 14734786].
- Found in complexes with one another: GRM6, WNT5B [PMID 14734786].
- Found in complexes with one another: GRM6, WNT6 [PMID 14734786].
- Found in complexes with one another: GRM6, WNT7A [PMID 14734786].
- Found in complexes with one another: GRM6, WNT7B [PMID 14734786].
- Found in complexes with one another: GRM6, WNT8A [PMID 14734786].
- Found in complexes with one another: GRM6, WNT8B [PMID 14734786].
- Found in complexes with one another: GRM6, WNT9A [PMID 14734786].
- Found in complexes with one another: GRM6, WNT9B [PMID 14734786].
- Found in complexes with one another: GNAS, GNB3, GNGT2, GRM7 [PMID 14734786].
- Found in complexes with one another: GNB5, GRM7 [PMID 14734786].
- Found in complexes with one another: AGT, GRM7 [PMID 14734786].
- Found in complexes with one another: AREG, GRM7 [PMID 14734786].
- Found in complexes with one another: AVP, GRM7 [PMID 14734786].
- Found in complexes with one another: BDNF, GRM7 [PMID 14734786].
- Found in complexes with one another: BMP10, GRM7 [PMID 14734786].
- Found in complexes with one another: BMP15, GRM7 [PMID 14734786].
- Found in complexes with one another: BMP2, GRM7 [PMID 14734786].
- Found in complexes with one another: BMP3, GRM7 [PMID 14734786].
- Found in complexes with one another: BMP4, GRM7 [PMID 14734786].
- Found in complexes with one another: BMP5, GRM7 [PMID 14734786].
- Found in complexes with one another: BMP6, GRM7 [PMID 14734786].
- Found in complexes with one another: BMP7, GRM7 [PMID 14734786].
- Found in complexes with one another: BMP8B, GRM7 [PMID 14734786].
- Found in complexes with one another: BTC, GRM7 [PMID 14734786].
- Found in complexes with one another: CALCA, GRM7 [PMID 14734786].
- Found in complexes with one another: CALCB, GRM7 [PMID 14734786].
- Found in complexes with one another: CCK, GRM7 [PMID 14734786].
- Found in complexes with one another: CD40LG, GRM7 [PMID 14734786].
- Found in complexes with one another: CD80, GRM7 [PMID 14734786].
- Found in complexes with one another: CD86, GRM7 [PMID 14734786].
- Found in complexes with one another: CGA, GRM7 [PMID 14734786].
- Found in complexes with one another: CRH, GRM7 [PMID 14734786].
- Found in complexes with one another: CSF2, GRM7 [PMID 14734786].
- Found in complexes with one another: CSF3, GRM7 [PMID 14734786].
- Found in complexes with one another: CXCL8, GRM7 [PMID 14734786].
- Found in complexes with one another: DBI, GRM7 [PMID 14734786].
- Found in complexes with one another: DHH, GRM7 [PMID 14734786].
- Found in complexes with one another: DLL1, GRM7 [PMID 14734786].
- Found in complexes with one another: DLL3, GRM7 [PMID 14734786].
- Found in complexes with one another: DLL4, GRM7 [PMID 14734786].
- Found in complexes with one another: EDN1, GRM7 [PMID 14734786].
- Found in complexes with one another: EDN2, GRM7 [PMID 14734786].
- Found in complexes with one another: EDN3, GRM7 [PMID 14734786].
- Found in complexes with one another: EGF, GRM7 [PMID 14734786].
- Found in complexes with one another: EPO, GRM7 [PMID 14734786].
- Found in complexes with one another: EREG, GRM7 [PMID 14734786].
- Found in complexes with one another: FASLG, GRM7 [PMID 14734786].
- Found in complexes with one another: FGF1, GRM7 [PMID 14734786].
- Found in complexes with one another: FGF10, GRM7 [PMID 14734786].
- Found in complexes with one another: FGF11, GRM7 [PMID 14734786].
- Found in complexes with one another: FGF13, GRM7 [PMID 14734786].
- Found in complexes with one another: FGF14, GRM7 [PMID 14734786].
- Found in complexes with one another: FGF16, GRM7 [PMID 14734786].
- Found in complexes with one another: FGF17, GRM7 [PMID 14734786].
- Found in complexes with one another: FGF18, GRM7 [PMID 14734786].
- Found in complexes with one another: FGF19, GRM7 [PMID 14734786].
- Found in complexes with one another: FGF2, GRM7 [PMID 14734786].
- Found in complexes with one another: FGF20, GRM7 [PMID 14734786].
- Found in complexes with one another: FGF21, GRM7 [PMID 14734786].
- Found in complexes with one another: FGF22, GRM7 [PMID 14734786].
- Found in complexes with one another: FGF23, GRM7 [PMID 14734786].
- Found in complexes with one another: FGF3, GRM7 [PMID 14734786].
- Found in complexes with one another: FGF4, GRM7 [PMID 14734786].
- Found in complexes with one another: FGF5, GRM7 [PMID 14734786].
- Found in complexes with one another: FGF6, GRM7 [PMID 14734786].
- Found in complexes with one another: FGF7, GRM7 [PMID 14734786].
- Found in complexes with one another: FGF8, GRM7 [PMID 14734786].
- Found in complexes with one another: FGF9, GRM7 [PMID 14734786].
- Found in complexes with one another: FSHB, GRM7 [PMID 14734786].
- Found in complexes with one another: GAL, GRM7 [PMID 14734786].
- Found in complexes with one another: GAST, GRM7 [PMID 14734786].
- Found in complexes with one another: GCG, GRM7 [PMID 14734786].
- Found in complexes with one another: GDF10, GRM7 [PMID 14734786].
- Found in complexes with one another: GDF11, GRM7 [PMID 14734786].
- Found in complexes with one another: GDF2, GRM7 [PMID 14734786].
- Found in complexes with one another: GDF3, GRM7 [PMID 14734786].
- Found in complexes with one another: GDF5, GRM7 [PMID 14734786].
- Found in complexes with one another: GDF6, GRM7 [PMID 14734786].
- Found in complexes with one another: GDF7, GRM7 [PMID 14734786].
- Found in complexes with one another: GDF9, GRM7 [PMID 14734786].
- Found in complexes with one another: GDNF, GRM7 [PMID 14734786].
- Found in complexes with one another: GH1, GRM7 [PMID 14734786].
- Found in complexes with one another: GHRH, GRM7 [PMID 14734786].
- Found in complexes with one another: GIP, GRM7 [PMID 14734786].
- Found in complexes with one another: GNRH1, GRM7 [PMID 14734786].
- Found in complexes with one another: GRM7, GRP [PMID 14734786].
- Found in complexes with one another: GRM7, HBEGF [PMID 14734786].
- Found in complexes with one another: GRM7, HGF [PMID 14734786].
- Found in complexes with one another: GRM7, IFNA1 [PMID 14734786].
- Found in complexes with one another: GRM7, IFNA10 [PMID 14734786].
- Found in complexes with one another: GRM7, IFNA13 [PMID 14734786].
- Found in complexes with one another: GRM7, IFNA14 [PMID 14734786].
- Found in complexes with one another: GRM7, IFNA16 [PMID 14734786].
- Found in complexes with one another: GRM7, IFNA17 [PMID 14734786].
- Found in complexes with one another: GRM7, IFNA2 [PMID 14734786].
- Found in complexes with one another: GRM7, IFNA21 [PMID 14734786].
- Found in complexes with one another: GRM7, IFNA4 [PMID 14734786].
- Found in complexes with one another: GRM7, IFNA5 [PMID 14734786].
- Found in complexes with one another: GRM7, IFNA6 [PMID 14734786].
- Found in complexes with one another: GRM7, IFNA7 [PMID 14734786].
- Found in complexes with one another: GRM7, IFNA8 [PMID 14734786].
- Found in complexes with one another: GRM7, IFNB1 [PMID 14734786].
- Found in complexes with one another: GRM7, IFNG [PMID 14734786].
- Found in complexes with one another: GRM7, IFNW1 [PMID 14734786].
- Found in complexes with one another: GRM7, IGF1 [PMID 14734786].
- Found in complexes with one another: GRM7, IGF2 [PMID 14734786].
- Found in complexes with one another: GRM7, IHH [PMID 14734786].
- Found in complexes with one another: GRM7, IL10 [PMID 14734786].
- Found in complexes with one another: GRM7, IL11 [PMID 14734786].
- Found in complexes with one another: GRM7, IL12A [PMID 14734786].
- Found in complexes with one another: GRM7, IL12B [PMID 14734786].
- Found in complexes with one another: GRM7, IL13 [PMID 14734786].
- Found in complexes with one another: GRM7, IL15 [PMID 14734786].
- Found in complexes with one another: GRM7, IL16 [PMID 14734786].
- Found in complexes with one another: GRM7, IL17A [PMID 14734786].
- Found in complexes with one another: GRM7, IL18 [PMID 14734786].
- Found in complexes with one another: GRM7, IL1A [PMID 14734786].
- Found in complexes with one another: GRM7, IL1B [PMID 14734786].
- Found in complexes with one another: GRM7, IL3 [PMID 14734786].
- Found in complexes with one another: GRM7, IL4 [PMID 14734786].
- Found in complexes with one another: GRM7, IL5 [PMID 14734786].
- Found in complexes with one another: GRM7, IL6 [PMID 14734786].
- Found in complexes with one another: GRM7, IL7 [PMID 14734786].
- Found in complexes with one another: GRM7, IL9 [PMID 14734786].